EC 2.1.1.326: N-acetyldemethylphosphinothricin P-methyltransferase (BRENDA)
Reaction: 2 S-adenosyl-L-methionine + N-acetyldemethylphosphinothricin + reduced acceptor = S-adenosyl-L-homocysteine + 5'-deoxyadenosine + L-methionine + N-acetylphosphinothricin + oxidized acceptor
Class: Transferases > Transferring one-carbon groups > Methyltransferases
Synonyms: PhpK
KEGG pathways: Biosynthesis of secondary metabolites; Phosphonate and phosphinate metabolism
MetaCyc pathways: phosalacine biosynthesis; phosphinothricin tripeptide biosynthesis

Protein in Streptomyces hygroscopicus: studied in [Hidaka 1995, Kamigiri 1992, Xiao 2008]
Substrates and products in Streptomyces hygroscopicus: 2 S-adenosyl-L-methionine + N-acetyldemethylphosphinothricin + reduced acceptor -> S-adenosyl-L-homocysteine + 5'-deoxyadenosine + L-methionine + N-acetylphosphinothricin + oxidized acceptor [Kamigiri 1992]; S-adenosyl-L-methionine + N-acetyldemethylbialaphos + reduced acceptor -> ? [Kamigiri 1992]; S-adenosyl-L-methionine + N-acetyldemethyl phosphinothricin tripeptide + reduced acceptor -> S-adenosyl-L-homocysteine + 5'-deoxyadenosine + L-methionine + N-acetylphosphinothricin tripeptide + oxidized acceptor [Xiao 2008]; S-adenosyl-L-methionine + N-acetyldemethylphosphinothricin + reduced acceptor -> S-adenosyl-L-homocysteine + 5'-deoxyadenosine + L-methionine + N-acetylphosphinothricin + oxidized acceptor [Xiao 2008]
Cofactors in Streptomyces hygroscopicus: methylcob(III)alamin (methyl donor of the reaction) [Kamigiri 1992]
Function in Streptomyces hygroscopicus: physiological function (the bacterial enzyme produces the tripeptides bialaphos and phosalacine, which inhibit plant and bacterial glutamine synthetase) [Hidaka 1995, Kamigiri 1992]
Cloning in Streptomyces hygroscopicus: expression in Streptomyces lividans [Kamigiri 1992]
Names used in Streptomyces hygroscopicus: BcpD [Xiao 2008]; P-methylase [Xiao 2008]

Protein in Shewanella denitrificans: studied in [Allen 2014]
Substrates and products in Shewanella denitrificans: 2 S-adenosyl-L-methionine + demethylphosphinothricin + reduced acceptor -> S-adenosyl-L-homocysteine + 5'-deoxyadenosine + L-methionine + phosphinothricin + oxidized acceptor [Allen 2014]; 2 S-adenosyl-L-methionine + N-acetyldemethylphosphinothricin + reduced acceptor -> S-adenosyl-L-homocysteine + 5'-deoxyadenosine + L-methionine + N-acetylphosphinothricin + oxidized acceptor [Allen 2014]
Cofactors in Shewanella denitrificans: methylcob(III)alamin (the enzyme catalyzes P-methylation using radical S-adenosyl-L-methionine-dependent chemistry with cobalamin as a coenzymemethyl donor of the reaction. The enzyme is active in the absence of methylcobalamin if the strong reductant titanium(III)citrate and hydroxocobalamin are provided) [Allen 2014]
Metals and ions in Shewanella denitrificans: [4Fe-4S] cluster (the enzyme binds 6.1 mol of iron per mol protein and 4.0 mol of sulfid) [Allen 2014]
Subunits in Shewanella denitrificans: x * 64800, SDS-PAGE [Allen 2014]
Molecular weight in Shewanella denitrificans: 64800 Da (x * 64800, SDS-PAGE) [Allen 2014]
Cloning in Shewanella denitrificans: SD_1168 from Shewanella denitrificans is cloned into pET-30a(+)for protein overexpression. SD_1168 is found exclusively in inclusion bodies when overexpressed in either Escherichia coli or Streptomyces lividans. All efforts to express soluble recombinant protein are unsuccessful. Therefore SD_1168 is refolded using an established refolding procedure [Allen 2014]
Names used in Shewanella denitrificans: SD_1168 [Allen 2014]

Protein in Kitasatospora phosalacinea: A0A059U454 [Werner 2011]; studied in [Hu 2015]
Natural substrates and products in Kitasatospora phosalacinea: 2 S-adenosyl-L-methionine + N-acetyldemethylphosphinothricin + reduced acceptor -> S-adenosyl-L-homocysteine + 5'-deoxyadenosine + L-methionine + N-acetylphosphinothricin + oxidized acceptor (N-acetyldemethylphosphinothricin i.e. (2S)-2-acetamido-4-phosphinatobutanoate. In vivo the enzyme acts on N-acetyldemethylphosphinothricin-L-alanyl-L-alanine or N-acetyl-demethylphosphinothricin-L-alanyl-L-leucine, the intermediates in the biosynthesis of the tripeptides bialaphos and phosalacine (which inhibit plant and bacterial glutamine synthetases)) [Werner 2011]
Substrates and products in Kitasatospora phosalacinea: 2 S-adenosyl-L-methionine + N-acetyldemethylphosphinothricin + reduced acceptor -> S-adenosyl-L-homocysteine + 5'-deoxyadenosine + L-methionine + N-acetylphosphinothricin + oxidized acceptor (N-acetyldemethylphosphinothricin i.e. (2S)-2-acetamido-4-phosphinatobutanoate) [Werner 2011]
Cofactors in Kitasatospora phosalacinea: methylcob(III)alamin (the enzyme is a radical S-adenosyl-L-methionine enzyme that contains a [4Fe-4S] center and a methylcob(III)alamin cofactor. According to the proposed mechanism, the reduced iron-sulfur center donates an electron to S-adenosyl-L-methionine, resulting in homolytic cleavage of the carbon-sulfur bond to form a 5'-deoxyadenosyl radical that abstracts the hydrogen atom from the P-H bond of the substrate, forming a phosphinate-centered radical. This radical reacts with methylcob(III)alamin to produce the methylated product and cob(II)alamin, which is reduced by an unknown donor to cob(I)alamin. A potential route for restoring the latter back to methylcob(III)alamin is a nucleophilic attack on a second S-adenosyl-L-methionine molecule) [Werner 2011]; methylcob(III)alamin (NMR results support a reaction mechanism in which methylcob(III)alamin is the direct methyl group donor) [Hu 2015]
Metals and ions in Kitasatospora phosalacinea: [4Fe-4S] center (the enzyme is a radical S-adenosyl-L-methionine enzyme that contains a [4Fe-4S] center and a methylcob(III)alamin cofactor. According to the proposed mechanism, the reduced iron-sulfur center donates an electron to S-adenosyl-L-methionine, resulting in homolytic cleavage of the carbon-sulfur bond to form a 5'-deoxyadenosyl radical that abstracts the hydrogen atom from the P-H bond of the substrate, forming a phosphinate-centered radical. This radical reacts with methylcob(III)alamin to produce the methylated product and cob(II)alamin, which is reduced by an unknown donor to cob(I)alamin. A potential route for restoring the latter back to methylcob(III)alamin is a nucleophilic attack on a second S-adenosyl-L-methionine molecule) [Werner 2011]
Names used in Kitasatospora phosalacinea: PhpK [Werner 2011, Hu 2015]

Protein in Streptomyces viridochromogenes: studied in [Xiao 2008]
Substrates and products in Streptomyces viridochromogenes: S-adenosyl-L-methionine + N-acetyldemethyl phosphinothricin tripeptide + reduced acceptor -> S-adenosyl-L-homocysteine + 5'-deoxyadenosine + L-methionine + N-acetylphosphinothricin tripeptide + oxidized acceptor [Xiao 2008]; S-adenosyl-L-methionine + N-acetyldemethylphosphinothricin + reduced acceptor -> S-adenosyl-L-homocysteine + 5'-deoxyadenosine + L-methionine + N-acetylphosphinothricin + oxidized acceptor [Xiao 2008]
Names used in Streptomyces viridochromogenes: BcpD [Xiao 2008]; P-methylase [Xiao 2008]

Protein in Shewanella denitrificans OS217: studied in [Allen 2014]
Substrates and products in Shewanella denitrificans OS217: 2 S-adenosyl-L-methionine + demethylphosphinothricin + reduced acceptor -> S-adenosyl-L-homocysteine + 5'-deoxyadenosine + L-methionine + phosphinothricin + oxidized acceptor [Allen 2014]; 2 S-adenosyl-L-methionine + N-acetyldemethylphosphinothricin + reduced acceptor -> S-adenosyl-L-homocysteine + 5'-deoxyadenosine + L-methionine + N-acetylphosphinothricin + oxidized acceptor [Allen 2014]

Protein in Streptomyces hygroscopicus SF-1293: studied in [Kamigiri 1992]
Substrates and products in Streptomyces hygroscopicus SF-1293: 2 S-adenosyl-L-methionine + N-acetyldemethylphosphinothricin + reduced acceptor -> S-adenosyl-L-homocysteine + 5'-deoxyadenosine + L-methionine + N-acetylphosphinothricin + oxidized acceptor [Kamigiri 1992]; S-adenosyl-L-methionine + N-acetyldemethylbialaphos + reduced acceptor -> ? [Kamigiri 1992]

References:
[Werner 2011] Werner, W.J.; Allen, K.D.; Hu, K.; Helms, G.L.; Chen, B.S.; Wang, S.C. In vitro phosphinate methylation by PhpK from Kitasatospora phosalacinea (2011), Biochemistry, 50, 8986-8988.
[Allen 2014] Allen, K.D.; Wang, S.C. Spectroscopic characterization and mechanistic investigation of P-methyl transfer by a radical SAM enzyme from the marine bacterium Shewanella denitrificans OS217 (2014), Biochim. Biophys. Acta, 1844, 2135-2144.
[Hidaka 1995] Hidaka, T.; Hidaka, M.; Kuzuyama, T.; Seto, H. Sequence of a P-methyltransferase-encoding gene isolated from a bialaphos-producing Streptomyces hygroscopicus (1995), Gene, 158, 149-150.
[Kamigiri 1992] Kamigiri, K.; Hidaka, T.; Imai, S.; Murakami, T.; Seto, H. Studies on the biosynthesis of bialaphos (SF-1293) 12. C-P bond formation mechanism of bialaphos: discovery of a P-methylation enzyme (1992), J. Antibiot., 45, 781-787.
[Hu 2015] Hu, K.; Werner, W.J.; Allen, K.D.; Wang, S.C. Investigation of enzymatic C-P bond formation using multiple quantum HCP nuclear magnetic resonance spectroscopy (2015), Magn. Reson. Chem., 53, 267-272.
[Xiao 2008] Xiao, Y.; Lee, K.; Liu, P. Syntheses of the P-methylase substrates of the bialaphos biosynthetic pathway (2008), Org. Lett., 10, 5521-5524.